Drug metabolism - other enzymes
Source: KEGG, through Pathway Commons. Organism: Homo sapiens.
These relations were computed from reaction records, so a cited paper may support only one of the underlying steps.

Binary relations derived from the pathway's reactions:
- CDA catalyses a step that precedes the step catalysed by GMPS, UPB1; TYMP [PMID 7284378, 7923172].
- CES2 catalyses a step that precedes the step catalysed by UGT1A1, UGT1A10, UGT1A3, UGT1A8, UGT1A9 [PMID 8930175, 12920162]; UGT1A4, UGT1A5, UGT1A7, UGT2A1, UGT2A2, UGT2A3, UGT2B10, UGT2B11, UGT2B15, UGT2B17, UGT2B28, UGT2B4; UGT1A6 [PMID 3705620, 5013373, 7206363, 8930175, 9144407, 12920162 and 7 more]; UGT2B7 [PMID 8930175, 11186130, 12756209, 12920162, 15286053, 15611481 and 1 more].
- CES5A catalyses a step that precedes the step catalysed by CDA, UGT1A1, UGT1A10, UGT1A3, UGT1A4, UGT1A5, UGT1A6, UGT1A7, UGT1A8, UGT1A9, UGT2A1, UGT2A2, UGT2A3, UGT2B10, UGT2B11, UGT2B15, UGT2B17, UGT2B28, UGT2B4, UGT2B7.
- CYP2A13 catalyses a step that precedes the step catalysed by CYP3A43, DPYD, TYMP, UMPS, UPP2.
- CYP3A43 catalyses a step that precedes the step catalysed by CES2, CES5A, CYP2A13.
- DPYD catalyses a step that precedes the step catalysed by DPYS [PMID 1512248, 8083224, 8221682, 8973361, 9718352, 14705962].
- DPYS catalyses a step that precedes the step catalysed by UPB1 [PMID 9718352, 10989446, 11508704, 15385443].
- GMPS catalyses a step that precedes the step catalysed by TPMT.
- GUSB catalyses a step that precedes the step catalysed by UGT1A1, UGT1A10, UGT1A3, UGT1A4, UGT1A5, UGT1A6, UGT1A7, UGT1A8, UGT1A9, UGT2A1, UGT2A2, UGT2A3, UGT2B10, UGT2B11, UGT2B15, UGT2B17, UGT2B28, UGT2B4, UGT2B7.
- HPRT1 catalyses a step that precedes the step catalysed by IMPDH1 [PMID 942489, 2902093, 3008106, 5767308, 6093778, 6853490 and 3 more]; IMPDH2 [PMID 942489, 3008106, 5767308, 6093778, 6853490, 7763314 and 2 more]; TPMT [PMID 657528, 5767308, 7682415, 9132023, 23811272]; UMPS.
- IMPDH1 catalyses a step that precedes the step catalysed by GMPS [PMID 942489, 2902093, 7706277, 7763314, 7903306, 8089153 and 2 more].
- IMPDH2 catalyses a step that precedes the step catalysed by GMPS [PMID 942489, 7706277, 7763314, 7903306, 8089153, 16464785 and 1 more].
- ITPA catalyses a step that precedes the step catalysed by IMPDH1, IMPDH2 [PMID 7903306, 11278832, 16464785, 20081199]; TPMT.
- Each of NAT1, NAT2 catalyses a step that precedes the step catalysed by CES5A.
- TPMT catalyses a step that precedes the step catalysed by HPRT1.
- TYMP catalyses a step that precedes the step catalysed by DPYD [PMID 718961, 1512248, 1590793, 7028324, 7284378, 8221682 and 2 more]; TK1, TK2 [PMID 718961, 7028324, 9693094]; UMPS; UPP2 [PMID 718961, 6087295, 7028324, 9305963, 9693094, 11278417 and 1 more].
- Each of UGT1A1, UGT1A10, UGT1A3, UGT1A4, UGT1A5, UGT1A6, UGT1A7, UGT1A8, UGT1A9, UGT2A1, UGT2A2, UGT2A3, UGT2B10, UGT2B11, UGT2B15, UGT2B17, UGT2B28, UGT2B4, UGT2B7 catalyses a step that precedes the step catalysed by GUSB.
- UPB1 catalyses a step that precedes the step catalysed by GMPS.
- UPP2 catalyses a step that precedes the step catalysed by TYMP [PMID 718961, 6087295, 7028324, 9305963, 9693094, 11278417 and 1 more]; UCK1 [PMID 7488099, 8812458, 11278417, 11306702, 12084455, 12199906 and 1 more].
- Each of S-Adenosyl-L-methionine, 6-Thioguanosine monophosphate is consumed under control of TPMT.
- Mercaptopurine is consumed under control of HPRT1, TPMT, XDH.
- Each of 2-Deoxy-D-ribose 1-phosphate, phosphoric acid is consumed under control of TYMP.
- Each of acetyl-CoA, acetohydrazide is consumed under control of NAT1, NAT2.
- alpha-D-ribose 1-phosphate is consumed under control of UPP2.
- 5-O-phosphono-alpha-D-ribofuranosyl diphosphate is consumed under control of HPRT1, UMPS.
- Each of UDP-alpha-D-glucuronic acid, SN-38 is consumed under control of UGT1A1, UGT1A10, UGT1A3, UGT1A4, UGT1A5, UGT1A6, UGT1A7, UGT1A8, UGT1A9, UGT2A1, UGT2A2, UGT2A3, UGT2B10, UGT2B11, UGT2B15, UGT2B17, UGT2B28, UGT2B4, UGT2B7.
- Each of L-glutamine, 6-Thioxanthine 5'-monophosphate is consumed under control of GMPS.
- 9-(5-phosphoribofuranosyl)-6-mercaptopurine is consumed under control of IMPDH1, IMPDH2, TPMT.
- Each of 6-methylthiopurine, tioguanine is consumed under control of HPRT1.
- capecitabine is consumed under control of CES5A.
- doxifluridine is consumed under control of TYMP [PMID 21804305].
- Tegafur is consumed under control of CYP2A13.
- 5-fluorouridine is consumed under control of UCK1.
- 5-fluorouracil is consumed under control of DPYD [PMID 8053919, 9470816, 11148247, 15591715, 15858133, 15930747 and 15 more]; TYMP, UMPS, UPP2.
- isoniazide is consumed under control of NAT1; NAT2 [PMID 11379777, 15546075, 15565348, 15627487, 15855489, 15908628 and 8 more].
- floxuridine is consumed under control of TK1, TK2.
- Each of glutaraldehyde, APC is consumed under control of CYP3A43.
- NPC is consumed under control of CES2, CYP3A43.
- 6-Mercaptopurine ribonucleoside triphosphate is consumed under control of ITPA.
- 5,6-Dihydro-5-fluorouracil is consumed under control of DPYS.
- alpha-Fluoro-beta-ureidopropionic acid is consumed under control of UPB1.
- 5'-Deoxy-5-fluorocytidine is consumed under control of CDA.
- irinotecan is consumed under control of CES5A, CYP3A43.
- SN38 glucuronide is consumed under control of GUSB.
- S-Adenosyl-L-methionine is used to produce 6-Methylthioguanosine monophosphate, 6-Methylthiopurine 5'-monophosphate ribonucleotide, 6-methylthiopurine, S-adenosyl-L-homocysteine.
- Mercaptopurine is used to produce 6-Thiourate, 6-methylthiopurine, 9-(5-phosphoribofuranosyl)-6-mercaptopurine, S-adenosyl-L-homocysteine, hydrogen peroxide.
- 2-Deoxy-D-ribose 1-phosphate is used to produce floxuridine.
- acetyl-CoA is used to produce N'-acetylisoniazid, N,N'-Diacetylhydrazine, coenzyme A.
- alpha-D-ribose 1-phosphate is used to produce 5-fluorouridine.
- 5-O-phosphono-alpha-D-ribofuranosyl diphosphate is used to produce 5-fluorouridine 5'-monophosphate, 6-Methylthiopurine 5'-monophosphate ribonucleotide, 6-Thioguanosine monophosphate, 9-(5-phosphoribofuranosyl)-6-mercaptopurine.
- Each of UDP-alpha-D-glucuronic acid, SN-38 is used to produce SN38 glucuronide, UDP.
- L-glutamine is used to produce 6-Thioguanosine monophosphate, L-glutamic acid; adenosine 5'-monophosphate [PMID 911815, 1874447, 1998498, 2176490, 2564390, 2785919 and 25 more].
- 9-(5-phosphoribofuranosyl)-6-mercaptopurine is used to produce 6-Methylthiopurine 5'-monophosphate ribonucleotide, 6-Thioxanthine 5'-monophosphate, S-adenosyl-L-homocysteine.
- acetohydrazide is used to produce N,N'-Diacetylhydrazine, coenzyme A.
- Each of phosphoric acid, doxifluridine is used to produce 5-deoxy-alpha-D-ribose 1-phosphate, 5-fluorouracil.
- 6-methylthiopurine is used to produce 6-Methylthiopurine 5'-monophosphate ribonucleotide.
- capecitabine is used to produce 5'-Deoxy-5-fluorocytidine, pentan-1-ol.
- Tegafur is used to produce 5-fluorouracil, Succinic aldehyde.
- 5-fluorouridine is used to produce 5-fluorouridine 5'-monophosphate.
- 5-fluorouracil is used to produce 5,6-Dihydro-5-fluorouracil, 5-fluorouridine, 5-fluorouridine 5'-monophosphate, floxuridine.
- isoniazide is used to produce coenzyme A; N'-acetylisoniazid [PMID 8068562, 8353847, 23517104].
- floxuridine is used to produce 5-fluorodeoxyuridine monophosphate.
- Each of glutaraldehyde, APC is used to produce irinotecan.
- NPC is used to produce SN-38, irinotecan.
- 6-Mercaptopurine ribonucleoside triphosphate is used to produce 9-(5-phosphoribofuranosyl)-6-mercaptopurine.
- 6-Thioxanthine 5'-monophosphate is used to produce 6-Thioguanosine monophosphate, L-glutamic acid, adenosine 5'-monophosphate.
- 6-Thioguanosine monophosphate is used to produce 6-Methylthioguanosine monophosphate, S-adenosyl-L-homocysteine.
- 5,6-Dihydro-5-fluorouracil is used to produce alpha-Fluoro-beta-ureidopropionic acid.
- alpha-Fluoro-beta-ureidopropionic acid is used to produce alpha-Fluoro-beta-alanine, ammonia.
- 5'-Deoxy-5-fluorocytidine is used to produce ammonia, doxifluridine.
- irinotecan is used to produce 1,4'-bipiperidine-1'-carboxylic acid, APC, NPC, SN-38, glutaraldehyde.
- SN38 glucuronide is used to produce D-Glucuronic acid, SN-38.
- tioguanine is used to produce 6-Thioguanosine monophosphate.
- CDA controls production of ammonia, doxifluridine.
- CES2 controls production of SN-38.
- CES5A controls production of 1,4'-bipiperidine-1'-carboxylic acid, 5'-Deoxy-5-fluorocytidine, SN-38, pentan-1-ol.
- CYP2A13 controls production of 5-fluorouracil, Succinic aldehyde.
- CYP3A43 controls production of APC, NPC, glutaraldehyde, irinotecan.
- DPYD controls production of 5,6-Dihydro-5-fluorouracil.
- DPYS controls production of alpha-Fluoro-beta-ureidopropionic acid.
- GMPS controls production of 6-Thioguanosine monophosphate, L-glutamic acid; adenosine 5'-monophosphate [PMID 4073493].
- GUSB controls production of D-Glucuronic acid, SN-38.
- HPRT1 controls production of 6-Methylthiopurine 5'-monophosphate ribonucleotide, 6-Thioguanosine monophosphate, 9-(5-phosphoribofuranosyl)-6-mercaptopurine.
- Each of IMPDH1, IMPDH2 controls production of 6-Thioxanthine 5'-monophosphate.
- ITPA controls production of 9-(5-phosphoribofuranosyl)-6-mercaptopurine.
- NAT1 controls production of N'-acetylisoniazid, N,N'-Diacetylhydrazine, coenzyme A.
- NAT2 controls production of N,N'-Diacetylhydrazine, coenzyme A; N'-acetylisoniazid [PMID 18544910].
- Each of TK1, TK2 controls production of 5-fluorodeoxyuridine monophosphate.
- TPMT controls production of 6-Methylthioguanosine monophosphate, 6-Methylthiopurine 5'-monophosphate ribonucleotide, S-adenosyl-L-homocysteine; 6-methylthiopurine [PMID 657528, 2585022, 2758725, 4304985, 10331075, 11479220 and 8 more].
- TYMP controls production of 5-deoxy-alpha-D-ribose 1-phosphate, 5-fluorouracil, floxuridine.
- Each of UCK1, UMPS controls production of 5-fluorouridine 5'-monophosphate.
- UGT1A1 controls production of UDP [PMID 1339448, 3082969, 4639028, 6654901, 6796486, 8027054 and 2 more]; SN38 glucuronide.
- UGT1A10 controls production of UDP [PMID 18052085, 19545173, 27556486]; SN38 glucuronide.
- Each of UGT1A3, UGT1A9 controls production of UDP [PMID 8687483, 12433823, 14570768, 15135306, 16258079]; SN38 glucuronide.
- UGT1A4 controls production of UDP [PMID 1339448, 3082969, 4639028, 6654901, 6796486, 8027054 and 5 more]; SN38 glucuronide.
- Each of UGT1A5, UGT1A7, UGT1A8, UGT2A1, UGT2A2, UGT2A3, UGT2B10, UGT2B11, UGT2B15, UGT2B17, UGT2B28, UGT2B4, UGT2B7 controls production of UDP [PMID 8687483, 16258079]; SN38 glucuronide.
- UGT1A6 controls production of UDP [PMID 3705620, 8687483, 16258079, 17482904]; SN38 glucuronide.
- UPB1 controls production of alpha-Fluoro-beta-alanine, ammonia.
- UPP2 controls production of 5-fluorouridine.
- XDH controls production of hydrogen peroxide [PMID 6094556, 8670112, 12637268, 17301077, 18538891, 18538892 and 1 more]; 6-Thiourate [PMID 8670112, 17301077, 24824603, 33929082].
- S-Adenosyl-L-methionine reacts with 6-Thioguanosine monophosphate, 9-(5-phosphoribofuranosyl)-6-mercaptopurine, Mercaptopurine.
- Mercaptopurine reacts with 5-O-phosphono-alpha-D-ribofuranosyl diphosphate.
- Each of 2-Deoxy-D-ribose 1-phosphate, alpha-D-ribose 1-phosphate reacts with 5-fluorouracil.
- acetyl-CoA reacts with acetohydrazide, isoniazide.
- 5-O-phosphono-alpha-D-ribofuranosyl diphosphate reacts with 5-fluorouracil, 6-methylthiopurine, tioguanine.
- UDP-alpha-D-glucuronic acid reacts with SN-38.
- L-glutamine reacts with 6-Thioxanthine 5'-monophosphate.
- phosphoric acid reacts with doxifluridine.
- glutaraldehyde reacts with NPC.

Genes (43): CDA, CES2, CES5A, CYP2A13, CYP3A43, DPYD, DPYS, GMPS, GUSB, HPRT1, IMPDH1, IMPDH2, ITPA, NAT1, NAT2, TK1, TK2, TPMT, TYMP, UCK1, UGT1A1, UGT1A10, UGT1A3, UGT1A4, UGT1A5, UGT1A6, UGT1A7, UGT1A8, UGT1A9, UGT2A1, UGT2A2, UGT2A3, UGT2B10, UGT2B11, UGT2B15, UGT2B17, UGT2B28, UGT2B4, UGT2B7, UMPS, UPB1, UPP2, XDH
Small molecules (52): 1,4'-bipiperidine-1'-carboxylic acid; 2-Deoxy-D-ribose 1-phosphate; 5'-Deoxy-5-fluorocytidine; 5,6-Dihydro-5-fluorouracil; 5-O-phosphono-alpha-D-ribofuranosyl diphosphate; 5-deoxy-alpha-D-ribose 1-phosphate; 5-fluorodeoxyuridine monophosphate; 5-fluorouracil; 5-fluorouridine; 5-fluorouridine 5'-monophosphate; 6-Mercaptopurine ribonucleoside triphosphate; 6-Methylthioguanosine monophosphate; 6-Methylthiopurine 5'-monophosphate ribonucleotide; 6-Thioguanosine monophosphate; 6-Thiourate; 6-Thioxanthine 5'-monophosphate; 6-methylthiopurine; 9-(5-phosphoribofuranosyl)-6-mercaptopurine; APC; D-Glucuronic acid; L-glutamic acid; L-glutamine; Mercaptopurine; N'-acetylisoniazid; N,N'-Diacetylhydrazine; NPC; S-Adenosyl-L-methionine; S-adenosyl-L-homocysteine; SN-38; SN38 glucuronide; Succinic aldehyde; Tegafur; UDP; UDP-alpha-D-glucuronic acid; acetohydrazide; acetyl-CoA; adenosine 5'-monophosphate; alpha-D-ribose 1-phosphate; alpha-Fluoro-beta-alanine; alpha-Fluoro-beta-ureidopropionic acid; ammonia; capecitabine; coenzyme A; doxifluridine; floxuridine; glutaraldehyde; hydrogen peroxide; irinotecan; isoniazide; pentan-1-ol; phosphoric acid; tioguanine